Caption: The Pn.p Cell model. The net-token for Pn.p cells models intracellular signaling cascades integrating inductive and lateral signals within each VPC. The AC communicates with Pn.p cells with either juxtacrine or paracrine inductive signaling that activates, with different intensities, the Vul genes signaling pathway. This pathway activates the fate marker (i.e., active MPK-1) and the DSL output signal while inhibiting the fate marker (i.e., active LIN-12) via DPY-23 and LST-mediated transcriptional inhibition. In addition, DSL-mediated lateral signaling activates the fate marker (i.e., active LIN-12) in neighboring VPCs. LIN-12 is a Notch-like receptor for the Delta-like signal DSL. DSL-LIN-12 lateral signaling between neighbor Pn.p cells and AC juxtacrine signaling to P6.p cell are modeled with a neighbor communication module (see , ). AC paracrine signaling is modeled combining a signal sending and a signal sensing module (, and ).
Paper: Nets-within-nets for modeling emergent patterns in ontogenetic processes. Roberta Bardini, et al. Comput Struct Biotechnol J. 2021;19:5701-5721. PMC8554175, F14
Pathway figure: Nets-within-nets for modeling emergent patterns in ontogenetic processes
